Organism: Mus musculus

Receptors in cell-cell communication lists:
1. Gucy1a1 (Guanylate cyclase soluble subunit alpha-1): listed by NeuronChatDB; Gas-gas-effector
2. Gucy1a2 (Guanylate cyclase soluble subunit alpha-2): listed by NeuronChatDB; Gas-gas-effector
3. Gucy1b1 (Guanylate cyclase soluble subunit beta-1): listed by NeuronChatDB; Gas-gas-effector
4. Gucy1b2 (Guanylate cyclase soluble subunit beta-2): listed by NeuronChatDB; Gas-gas-effector

Ligand: CO (made or released through 1+1)